Target: PNPLA8
Organism: Homo sapiens
Identifier: Q9NP80
Protein name: Calcium-independent phospholipase A2-gamma

Regulation collected from pathway and interaction resources:
MKNK1 (MAP kinase-interacting serine/threonine-protein kinase 1) activates PNPLA8 [PhosphoSite, SIGNOR, iPTMnet; PMID 23258543, 25492867]
GATA2 (Endothelial transcription factor GATA-2) represses transcription of PNPLA8 [ORegAnno, PAZAR, DoRothEA confidence A; PMID 22951020]
Phosphorylation at Ser511 by MKNK1 [PhosphoSite, SIGNOR; PMID 23258543]

Intercellular roles and location: intracellular, transmembrane